Category: Actin filaments;Nucleoplasm
Organism: Homo sapiens
Source: HPA subcellular, main location

Members (4):
- DHDH, MACIR, NCOA5, NFE2